Triacylglyceride synthesis
Organism: Bos taurus. WikiPathways WP1013.
This pathway was inferred from Homo sapiens pathway WP325 with a 92.0% conversion rate.
Classified as: triacylglycerol biosynthetic pathway

Triacylglyceride (or triglyceride) is a major component of skin oils, animal and vegetable fats, and supports the transfer of adipose and glucose between the liver and circulatory system. Triacylglyceride is synthesized from glycerol and three fatty acids. The terminal step of synthesis is performed by Diglyceride acyltransferase (DGAT).

Steps of the pathway (the order is not curated; it follows the arrows of the diagram):
1. [Fatty Acid Synthesis] leads to Fatty acyl CoA (dashed line)
2. Fatty acyl CoA is converted to Acyl dihydroxyacetone phosphate (catalysed by (GNPAT, AGPS))
3. Acyl dihydroxyacetone phosphate is converted to Lysophosphatidic acid (catalysed by AYR1)
4. Lysophosphatidic acid is converted to Phosphatidic acid (catalysed by (AGPAT1, AGPAT2, AGPAT5, AGPAT3, AGPAT4))
5. Phosphatidic acid is converted to Diacylglycerol (catalysed by (PPAP2B (PLPP3), PPAP2A (PLPP1), PPAP2C (PLPP2)))
6. Diacylglycerol is converted to Triacylglycerol (catalysed by (DGAT2, DGAT1))
7. Triacylglycerol is converted to Monoacylglycerol (catalysed by (LIPF, LPL, PNPLA2, LIPC, HSL (LIPE)); dashed line)
8. Monoacylglycerol is converted to Diacylglycerol (catalysed by (MOGAT1, MOGAT2 (LOC614494), MOGAT3 (LOC618076)))
9. Fatty acyl CoA is converted to Lysophosphatidic acid (catalysed by GPAM)
10. Fatty acyl CoA is converted to Triacylglycerol (catalysed by (DGAT2, DGAT1))
11. Dihydroxyacetone phosphate is converted to Acyl dihydroxyacetone phosphate (catalysed by (GNPAT, AGPS))
12. Dihydroxyacetone phosphate is converted to Glycerol-3-phosphate (catalysed by GPD1)
13. Glycerol-3-phosphate is converted to Lysophosphatidic acid
14. Glycerol is converted to Glycerol-3-phosphate (catalysed by (GK, GK2))

Gene products (24): PLPP3, GPD1, DGAT2, LIPF, AGPAT1, PLPP1, MOGAT1, GNPAT, GK, PLPP2, AGPAT2, LPL, GPAM, LOC614494, PNPLA2, AGPS, AGPAT5, GK2, DGAT1, LIPC, LOC618076, AGPAT3, LIPE, AGPAT4

Small molecules: Diacylglycerol (KEGG Compound C00165), Acyl dihydroxyacetone phosphate (KEGG Compound C03372), Fatty acyl CoA (CHEBI:37554), Glycerol (CAS 56-81-5), Triacylglycerol (KEGG Compound C00422), Monoacylglycerol (KEGG Compound C01885), Phosphatidic acid (PubChem-compound 5460104), Dihydroxyacetone phosphate (CAS 57-04-5), Lysophosphatidic acid (PubChem-compound 5497152), Dihydroxyacetone phosphate (HMDB0001473), Glycerol-3-phosphate (KEGG Compound C00093)

Linked pathways: Fatty Acid Synthesis
Diagram labels: Only 1 of these enzymes is needed; Degradation Path